Category: Centrosome;Cytosol
Organism: Homo sapiens
Source: HPA subcellular, additional location

Members (34):
- ANP32A, ANP32B, ANP32E, BHLHE22, BIRC7, CDC45, CEP170B, CTNNBL1, DHRS1, EDRF1, FEZF2, HMMR, HORMAD2, ILRUN, ISM2, LZTR1, MT-ND4L, NDC80, NEUROD4, NR6A1, PLAG1, PRR23E, PXN, RAB34, RAB3A, RAB3IP, STK11, THBS2, TRPV3, TSEN2, UBE2Q1, USP38, VCPIP1, ZNF322